Disease: IgA vasculitis
KEGG disease H01584
Also called: Henoch-Schonlein purpura
Category: Immune system disease

IgA vasculitis (IgAV), also known as Henoch-Schonlein purpura (HSP), is the most common systemic small vessel vasculitis in childhood with clinical characteristics of non-thrombocytopenic palpable purpura, arthritis, and involvement of internal organs such as gastrointestine (GI) and kidney. IgAV has been associated with a history of preceding infections, especially upper respiratory tract infection. In addition, other characteristics of IgAV include the deposition of IgA and C3 in small vessel walls, polymorphonuclear neutrophil infiltration around the vessel and in vessel walls, and increased serum levels of IgA and proinflammatory cytokines at the acute stage. Combined, IgAV is regarded as a specific immune-mediated entity induced by environmental factors, particularly infections. Clinically, since there are no disease-specific laboratory abnormalities, IgAV is currently diagnosed based on symptoms and signs and histopathological findings. Treatment is supportive because IgAV is usually self-limiting except for serious GI or renal involvement.

Classification:
* Human diseases in ICD-11 classification > 04 Diseases of the immune system > Nonorgan specific systemic autoimmune disorders > 4A44  Vasculitis

Cross-references:
* ICD-11: 4A44.92
* MeSH: D011695

References:
* Yang YH et al. The diagnosis and classification of Henoch-Schonlein purpura: an updated review. Autoimmun Rev 13:355-8 (2014) doi:10.1016/j.autrev.2014.01.031
* He X et al. The genetics of Henoch-Schonlein purpura: a systematic review and meta-analysis. Rheumatol Int 33:1387-95 (2013) doi:10.1007/s00296-012-2661-4
